# USP22 (ubiquitin specific peptidase 22)

Organism: Homo sapiens
Source: CollecTRI2
Regulator class: transcription cofactor
Content: signed links from curated resources and from text mining of abstracts (ExTRI2); counts in brackets are statements of an increase or a decrease

Activated targets (55):
- ABCB1 (ATP binding cassette subfamily B member 1): ExTRI2 (2 up, 0 down); PMID 28417539, 28445968
- ABCC1 (ATP binding cassette subfamily C member 1 (ABCC1 blood group)): ExTRI2 (5 up, 0 down); PMID 28417539, 35203285, 33717848, 28445968
- ACACA (acetyl-CoA carboxylase alpha): ExTRI2; PMID 35449157
- ACLY (ATP citrate lyase): ExTRI2; PMID 35449157
- AKT1 (AKT serine/threonine kinase 1): ExTRI2 (3 up, 2 down); PMID 28445968, 25482932, 34339800, 21928107, 22717106
- ALDH1A3 (aldehyde dehydrogenase 1 family member A3): ExTRI2 (4 up, 0 down); PMID 29720480, 31842906
- AURKB (aurora kinase B): ExTRI2; PMID 30675271
- BMI1 (BMI1 proto-oncogene, polycomb ring finger): ExTRI2 (8 up, 0 down); PMID 31612065, 34753387, 21052002, 22717106, 27920552, 29788550, 21039844, 21928107 and 1 more
- BRCA2 (BRCA2 DNA repair associated): ExTRI2; PMID 31685642
- CCNB1 (cyclin B1): ExTRI2 (2 up, 1 down); PMID 27030811, 23599781
- CCND2 (cyclin D2): ExTRI2 (4 up, 1 down); PMID 21052002, 31612065, 23217440, 21039844, 21928107, 27145278
- CCNE1 (cyclin E1): ExTRI2; PMID 31842906
- CD274 (CD274 molecule): ExTRI2 (6 up, 3 down); PMID 32665011, 34396448, 36509766, 37896966, 37769523, 35583065, 34350172, 35935969
- CDK1 (cyclin dependent kinase 1): ExTRI2; PMID 23599781
- CDK2 (cyclin dependent kinase 2): ExTRI2; PMID 23599781
- DYRK1A (dual specificity tyrosine phosphorylation regulated kinase 1A): ExTRI2 (3 up, 0 down); PMID 32687947
- E2F1 (E2F transcription factor 1): ExTRI2; PMID 21928107
- EGFR (epidermal growth factor receptor): ExTRI2; PMID 29981430
- ESR1 (estrogen receptor 1): ExTRI2 (2 up, 0 down); PMID 32494025, 34503086
- EZH2 (enhancer of zeste 2 polycomb repressive complex 2 subunit): ExTRI2; PMID 27920552
- FOXM1 (forkhead box M1): ExTRI2 (4 up, 0 down); PMID 24993031, 31485660
- FOXP3 (forkhead box P3): ExTRI2 (3 up, 0 down); PMID 35935969, 32499641, 36427305
- GSK3B (glycogen synthase kinase 3 beta): ExTRI2 (2 up, 0 down); PMID 25482932, 21928107
- HES1 (hes family bHLH transcription factor 1): ExTRI2; PMID 25846153
- HIF1A (hypoxia inducible factor 1 subunit alpha): ExTRI2; PMID 32070708, 37488049
- HSP90AB1 (heat shock protein 90 alpha family class B member 1): ExTRI2 (3 up, 0 down); PMID 31801945
- IL1B (interleukin 1 beta): ExTRI2; PMID 33826947
- IL2 (interleukin 2): ExTRI2 (2 up, 0 down); PMID 24561192
- IL2RB (interleukin 2 receptor subunit beta): ExTRI2; PMID 32069354
- IL6 (interleukin 6): ExTRI2; PMID 33826947
- IRF1 (interferon regulatory factor 1): ExTRI2; PMID 22067483
- LRP1 (LDL receptor related protein 1): ExTRI2; PMID 28445968
- MDM2 (MDM2 proto-oncogene): ExTRI2; PMID 20824490
- MDM4 (MDM4 regulator of p53): ExTRI2 (3 up, 0 down); PMID 25547493
- MED1 (mediator complex subunit 1): ExTRI2; PMID 32069354
- MMP2 (matrix metallopeptidase 2): ExTRI2; PMID 30223389
- MSH3 (mutS homolog 3): ExTRI2; PMID 34954996
- MVP (major vault protein): ExTRI2; PMID 21773699
- MYC (MYC proto-oncogene, bHLH transcription factor): ExTRI2 (5 up, 0 down); PMID 28160502, 21052002, 31842906, 21039844, 37946202
- NFATC2 (nuclear factor of activated T cells 2): ExTRI2; PMID 24561192
- PALB2 (partner and localizer of BRCA2): ExTRI2; PMID 31685642
- PGP (phosphoglycolate phosphatase): ExTRI2; PMID 34954996
- PTGS2 (prostaglandin-endoperoxide synthase 2): ExTRI2 (2 up, 0 down); PMID 25817787, 28634076
- SHH (sonic hedgehog signaling molecule): ExTRI2; PMID 33568633
- SIRT1 (sirtuin 1): ExTRI2 (6 up, 2 down); PMID 29174979, 35356205, 28417539, 37127227, 37769523, 22542455, 28567015, 31587155 and 1 more
- SNAI1 (snail family transcriptional repressor 1): ExTRI2 (2 up, 0 down); PMID 37001578, 25070659
- SOS1 (SOS Ras/Rac guanine nucleotide exchange factor 1): ExTRI2; PMID 32063746
- TBX21 (T-box transcription factor 21): ExTRI2; PMID 32069354
- TERT (telomerase reverse transcriptase): ExTRI2; PMID 28682440
- TFAP4 (transcription factor AP-4): ExTRI2 (3 up, 0 down); PMID 28427243
- TGFB1 (transforming growth factor beta 1): ExTRI2; PMID 25907317
- TRAF6 (TNF receptor associated factor 6): ExTRI2; PMID 35244191
- VEGFA (vascular endothelial growth factor A): ExTRI2 (4 up, 0 down); PMID 36906615
- YAP1 (Yes1 associated transcriptional regulator): ExTRI2 (2 up, 0 down); PMID 33777217
- ZEB1 (zinc finger E-box binding homeobox 1): ExTRI2 (2 up, 0 down); PMID 25070659, 36906615

Repressed targets (29):
- UBC (ubiquitin C): ExTRI2; PMID 32294625
- STAT3 (signal transducer and activator of transcription 3): ExTRI2; PMID 24969755
- CASP3 (caspase 3): ExTRI2; PMID 32973959
- MMP9 (matrix metallopeptidase 9): ExTRI2 (0 up, 2 down); PMID 24969755, 25902005
- RCAN1 (regulator of calcineurin 1): ExTRI2 (3 up, 1 down); PMID 25546086
- DCTN6 (dynactin subunit 6): ExTRI2; PMID 25241842
- CDH1 (cadherin 1): ExTRI2; PMID 31842906
- SOX2 (SRY-box transcription factor 2): ExTRI2 (0 up, 3 down); PMID 23760504
- BAX (BCL2 associated X, apoptosis regulator): ExTRI2; PMID 27145278
- BMP2 (bone morphogenetic protein 2): ExTRI2; PMID 27501329
- COPS5 (COP9 signalosome subunit 5): ExTRI2; PMID 32665011
- CDKN1A (cyclin dependent kinase inhibitor 1A): ExTRI2 (2 up, 7 down); PMID 34743406, 21779003, 23217440, 30675271, 20824490, 27501329, 26497847, 33868787
- MAP2K6 (mitogen-activated protein kinase kinase 6): ExTRI2 (2 up, 1 down); PMID 30837379
- ATG5 (autophagy related 5): ExTRI2; PMID 35900990
- CCND1 (cyclin D1): ExTRI2 (2 up, 2 down); PMID 30224477, 25482932, 32896826, 36123698
- BBC3 (BCL2 binding component 3): ExTRI2; PMID 36695983
- CDKN2B (cyclin dependent kinase inhibitor 2B): ExTRI2 (0 up, 2 down); PMID 23217440
- GATA6 (GATA binding protein 6): ExTRI2; PMID 27501329
- STAT1 (signal transducer and activator of transcription 1): ExTRI2; PMID 32294625
- SPARC (secreted protein acidic and cysteine rich): ExTRI2 (0 up, 3 down); PMID 33920268
- BID (BH3 interacting domain death agonist): ExTRI2; PMID 27145278
- MTOR (mechanistic target of rapamycin kinase): ExTRI2 (0 up, 2 down); PMID 31527800
- CDKN2A (cyclin dependent kinase inhibitor 2A): ExTRI2 (0 up, 2 down); PMID 21052002, 31842906, 21039844, 21928107
- ITGB1 (integrin subunit beta 1): ExTRI2; PMID 37398311
- TWIST1 (twist family bHLH transcription factor 1): ExTRI2; PMID 24969755
- TP53 (tumor protein p53): ExTRI2 (1 up, 4 down); PMID 29174979, 20824490, 37324479, 28682440, 22542455, 21928107
- NT5E (5'-nucleotidase ecto): ExTRI2 (3 up, 2 down); PMID 36628293
- SMAD4 (SMAD family member 4): ExTRI2 (0 up, 2 down); PMID 28445968
- DUSP1 (dual specificity phosphatase 1): ExTRI2; PMID 34339800

Targets with no sign in the literature, given a positive sign by the database's default rules (13):
- PTEN (phosphatase and tensin homolog): ExTRI2; PMID 22717106, 34743406
- MED24 (mediator complex subunit 24): ExTRI2; PMID 34155658
- BRD4 (bromodomain containing 4): ExTRI2; PMID 33826947
- POSTN (periostin): ExTRI2; PMID 29788550
- FBP1 (fructose-bisphosphatase 1): ExTRI2; PMID 21779003
- ATF3 (activating transcription factor 3): ExTRI2; PMID 29788550
- PDGFRA (platelet derived growth factor receptor alpha): ExTRI2; PMID 29788550
- RIPK3 (receptor interacting serine/threonine kinase 3): ExTRI2; PMID 33369872
- XPC (XPC complex subunit, DNA damage recognition and repair factor): ExTRI2; PMID 31740444
- RBP1 (retinol binding protein 1): ExTRI2; PMID 34155658
- MED16 (mediator complex subunit 16): ExTRI2; PMID 34155658
- TERF1 (telomeric repeat binding factor 1): ExTRI2; PMID 19683498, 28160502
- HEY2 (hes related family bHLH transcription factor with YRPW motif 2): ExTRI2; PMID 29788550
